Text mining of the figure suggests these Homo sapiens genes: IKBKB, TMEM37, PRKACA, MAPT, PTPRR, PTPN7, PRKCG, PRKCZ, DUSP10, RASGRF2, PLA2G10, RAP1A, PRKCH, ATF4, BRAF, KRAS, ELK1, SRF, FOS, EGF, HRAS, MRAS, MAP2K2, PPP3CC, PPP3CA, PPP3CB, FGF4, MOS, MYC, PDGFB, PDGFRB, RASA1, GNA12, PPP3R2, CRKL, ARRB2, MAF, JUN, RAC2, PAK1, PAK2, ATF2, CASP2, PPM1A, AKT1, AKT2, AKT3, CASP3, TNF, PRKCE, GCK, IL1A, IL1B, FASLG, DAXX, MAP2K6, TGFBR1, TGFBR2, MEF2C, TGFB2, HSPB2, MAPKAPK2, MAP3K4, TAOK2, NLK, MAPK7

Caption: Red and green represent up-regulated and down-regulated genes, individually. The regulation extents are based on the color grade.
Paper: A Comparative Transcriptomic Analysis of Uveal Melanoma and Normal Uveal Melanocyte. Jianhong An, et al. PLoS One. 2011;6(1):e16516. PMC3030591, Figure 4
Pathway figure: Comparative Transcriptomic Analysis of Uveal Melanoma and Normal Uveal Melanocyte
